Enzyme: Transferred to 7.4.2.7
EC 3.6.3.48
Class: Hydrolases > Acting on acid anhydrides > Acting on acid anhydrides to catalyse transmembrane movement of substances

Comment
Transferred entry: alpha-factor-transporting ATPase. Now EC 7.4.2.7 as alpha-factor-pheromone transporting ATPase

History
EC 3.6.3.48 created 2000, deleted 2018
